Pathway figure: Gal-3 is a potential biomarker for spinal cord injury and Gal-3 deficiency attenuates neuroinflammation through ROS/TXNIP/NLRP3 signaling pathway
Paper: Gal-3 is a potential biomarker for spinal cord injury and Gal-3 deficiency attenuates neuroinflammation through ROS/TXNIP/NLRP3 signaling pathway. Zhouliang Ren, et al. Biosci Rep. 2019 Dec 20;39(12):BSR20192368. PMC6923351, F9

Caption: . Gal-3 acts as a potential biomarker for SCI and Gal-3 deficiency, attenuates neuroinflammation through ROS/TXNIP/NLRP3 signaling pathway.
